Three major pathways governing sugar perception and signaling in S
Real-time monitoring of the sugar sensing in Saccharomyces cerevisiae indicates endogenous mechanisms for xylose signaling. Daniel P. Brink, et al. Microb Cell Fact. 2016;15:183. PMC5078928, F1

The three major pathways governing sugar perception and signaling in S. cerevisiae. The Snf3p/Rgt2p pathway (green) sensing extracellular glucose (yellow hexagons), the SNF1/Mig1p pathway (red) responding to phosphorylated intracellular glucose and the cAMP/PKA pathway (blue) sensing both extracellular and metabolized hexoses. Circles with P indicate phosphorylated targets and the color of the letter represent the pathway performing the phosphorylation; Ub indicates ubiquitination; question marks indicate currently unknown mechanisms; star shape indicates activation of Tpk. Solid arrows describe reaction steps/transport; dashed arrows with arrowheads indicate activation and dashed arrows with bars indicate repression/inhibition

Possible Homo sapiens genes, matched automatically to the figure's text: PRKACG, PRKAR2A, PRKACB, PRKACA, PRKAR1B, ATP6AP1, KITLG, HAND1, PRKAR2B, PRKAR1A, GAL, TEAD2, TF, FBP1, RFTN1, TPSAB1
